2-(2-amino-3-methoxyphenyl)-4H-1-benzopyran-4-one
Lithobates pipiens, Comparative Toxicogenomics Database, MeSH C093973

Interactions in context:
- 2-(2-amino-3-methoxyphenyl)-4H-1-benzopyran-4-one inhibits the reaction [FGF2 protein results in increased expression of BDNF mRNA] (PMID 16269011)
- 2-(2-amino-3-methoxyphenyl)-4H-1-benzopyran-4-one inhibits the reaction [FGF2 protein results in increased phosphorylation of CREB1 protein] (PMID 16269011)
- 2-(2-amino-3-methoxyphenyl)-4H-1-benzopyran-4-one inhibits the reaction [FGF2 protein results in increased phosphorylation of MAPK1 protein] (PMID 16269011)
